Biosynthesis of syringomycin in Pseudomonas syringae pv. syringae B728a

Organism: Pseudomonas syringae pv. syringae B728a (NCBI taxon 205918)
Biosynthetic class: NRPS, Type I
Locus: CP000075.1, positions 3060225-3182922
Annotation: completeness unknown, quality questionable.

Compounds
syringomycin: C53H85ClN14O17, 1224.5906 Da; SMILES CCCCCCCCC[C@@H](CC(=O)N[C@H]1COC(=O)[C@@H](NC(=O)[C@@H](NC(=O)/C(=C/C)/NC(=O)[C@@H](NC(=O)[C@@H](NC(=O)[C@@H](NC(=O)[C@H](NC(=O)[C@H](NC1=O)CO)CCN)CCN)CCCN=C(N)N)CC2=CC=CC=C2)[C@@H](C(=O)O)O)[C@@H](CCl)O)O; bioactivity: phytotoxic; database ids pubchem:11966095

Genes, in cluster order
Psyr_2606 (AAY37645.1; 478 aa, - strand): RND efflux system, outer membrane lipoprotein, NodT. predicted role: transport
Psyr_2607 (AAY37646.1; 276 aa, - strand): regulatory protein, LuxR
Psyr_2608 (AAY37647.1; 9498 aa, - strand): Amino acid adenylation. predicted role: biosynthetic; domain order Condensation_Starter - AMP-binding - PCP - Condensation_Dual - AMP-binding - PCP - Condensation_Dual - AMP-binding - PCP - Condensation_Dual - AMP-binding - PCP - Condensation_LCL - AMP-binding - PCP - Condensation_LCL - AMP-binding - PCP - Condensation_LCL - AMP-binding - PCP - Condensation_Dual - AMP-binding - PCP - Condensation_LCL - PCP - Thioesterase
Psyr_2609 (AAY37648.1; 403 aa, - strand): Alpha/beta hydrolase fold protein. predicted role: biosynthetic, additional; domains PF00561
Psyr_2610 (AAY37649.1; 310 aa, - strand): Chlorinating enzyme. predicted role: biosynthetic, additional; domains PhyH
Psyr_2611 (AAY37650.1; 614 aa, - strand): Amino acid adenylation. predicted role: biosynthetic, additional; domain order AMP-binding - PCP
Psyr_2612 (AAY37651.1; 353 aa, + strand): alpha-ketoglutarate dependent PCP-Asp hydroxylase. predicted role: biosynthetic, additional; domain order TauD
Psyr_2613 (AAY37652.1; 566 aa, + strand): Cyclic peptide transporter. predicted role: transport
Psyr_2614 (AAY37653.1; 5372 aa, + strand): Amino acid adenylation. predicted role: biosynthetic; domain order Condensation_Starter - AMP-binding - PCP - Condensation_Dual - AMP-binding - PCP - Condensation_Dual - AMP-binding - PCP - Condensation_LCL - AMP-binding - PCP - Condensation_Dual - AMP-binding - PCP
Psyr_2615 (AAY37654.1; 5469 aa, + strand): Amino acid adenylation. predicted role: biosynthetic; domain order Condensation_Dual - AMP-binding - PCP - Condensation_Dual - AMP-binding - PCP - Condensation_Dual - AMP-binding - PCP - Condensation_Dual - AMP-binding - PCP - Condensation_Dual - AMP-binding - PCP
Psyr_2616 (AAY37655.1; 13537 aa, + strand): Amino acid adenylation. predicted role: biosynthetic; domain order Condensation_Dual - AMP-binding - PCP - Condensation_Dual - AMP-binding - PCP - Condensation_Dual - AMP-binding - PCP - Condensation_Dual - AMP-binding - PCP - Condensation_Dual - AMP-binding - PCP - Condensation_Dual - AMP-binding - PCP - Condensation_Dual - AMP-binding - PCP - Condensation_Dual - AMP-binding - PCP - Condensation_Dual - AMP-binding - PCP - Condensation_LCL - AMP-binding - PCP - Condensation_LCL - AMP-binding - PCP - Condensation_LCL - AMP-binding - PCP - Thioesterase - Thioesterase
Psyr_2617 (AAY37656.1; 385 aa, + strand): Secretion protein HlyD. predicted role: transport
Psyr_2618 (AAY37657.1; 653 aa, + strand): ABC transporter:Protein of unknown function DUF214. predicted role: transport
Psyr_2619 (AAY37658.1; 444 aa, - strand): diaminobutyrate aminotransferase apoenzyme. predicted role: biosynthetic, additional; domain order Aminotran_3; EC 2.6.1.76
Psyr_2620 (AAY37659.1; 476 aa, + strand): RND efflux system, outer membrane lipoprotein, NodT. predicted role: transport
Psyr_2621 (AAY37660.1; 367 aa, + strand): Secretion protein HlyD. predicted role: transport
Psyr_2622 (AAY37661.1; 1014 aa, + strand): Acriflavin resistance protein. predicted role: transport

Assembly line
Modules named Unk have no recorded position, so they may be out of order or listed twice.
Module Unk01 on Psyr_2608 (NRPS type1): adenylation selecting serine [ATP-PPi exchange assay [PMID 17254950, PMID 12744447]]
Module Unk02 on Psyr_2608 (NRPS type1): adenylation selecting serine [ATP-PPi exchange assay [PMID 17254950, PMID 12744448]]
Module Unk03 on Psyr_2608 (NRPS type1): adenylation selecting 2,4-diaminobutyric acid [Structure-based inference [PMID 17254950, PMID 12744449]]
Module Unk04 on Psyr_2608 (NRPS type1): adenylation selecting 2,4-diaminobutyric acid [Structure-based inference [PMID 17254950, PMID 12744450]]
Module Unk05 on Psyr_2608 (NRPS type1): adenylation selecting arginine [Structure-based inference [PMID 17254950, PMID 12744451]]
Module Unk06 on Psyr_2608 (NRPS type1): adenylation selecting phenylalanine [Structure-based inference [PMID 12744452, PMID 17254950]]
Module Unk07 on Psyr_2608 (NRPS type1): adenylation selecting threonine [Structure-based inference [PMID 12744453, PMID 17254950]]
Module Unk08 on Psyr_2608 (NRPS type1): adenylation selecting aspartic acid [ATP-PPi exchange assay [PMID 12744454, PMID 17254950]]
Module Unk09 on Psyr_2611 (NRPS type1): adenylation selecting threonine [ATP-PPi exchange assay; Structure-based inference]

References: PMID 11277431, PMID 12744455, PMID 17254950, PMID 12744447, PMID 12744448, PMID 12744449, PMID 12744450, PMID 12744451, PMID 12744452, PMID 12744453, PMID 12744454